EGFR1
Source: NetPath, through Pathway Commons. Organism: Homo sapiens.
Genes (231): ABI1, ACTA2, ACTN4, ADAM17, AKT1, ANKS1A, ANXA2, AP2A1, AP2B1, AP2S1, APPL1, APPL2, ARAF, ARF4, ASAP1, ATF1, ATP5F1C, ATXN2, BCAR1, BRAF, CAMK2A, CASP9, CAV1, CAV2, CBL, CBLB, CBLC, CC2D1A, CD59, CDC42, CDH1, CDK5, CDKN3, CEACAM1, CEBPA, CEBPB, CREB1, CRK, CRKL, CSK, CTBP1, CTNND1, DNM1, DOK2, EEF1A1, EGF, EGFR, ELK1, ELK4, EPN1, EPPK1, EPS15, EPS15L1, EPS8, ERBB2, ERBB3, ERRFI1, FLOT1, FLOT2, FOS, FOXO1, FOXO4, FRS2, FRS3, GAB1, GAB2, GAREM1, GIT1, GJA1, GRB10, GRB14, GRB2, GRB7, GRK2, H3-4, HAT1, HDAC1, HGS, HIP1, HRAS, HSPA4, HTT, IL17RD, INPPL1, IQGAP1, ITCH, JAK1, JAK2, JUN, JUND, KHDRBS1, KLF11, KRAS, KRT17, KRT18, KRT7, KRT8, KSR1, MAP2K1, MAP2K2, MAP2K3, MAP2K5, MAP2K7, MAP3K1, MAP3K14, MAP3K2, MAP3K3, MAP3K4, MAP4K1, MAPK1, MAPK14, MAPK3, MAPK7, MAPK8, MCF2, MPRIP, MT-CO2, MTA2, MTOR, MYC, NCK1, NCK2, NCOA3, NDUFA13, NEDD4, NFKB1, PAK1, PDPK1, PEBP1, PIAS3, PIK3C2B, PIK3CA, PIK3CB, PIK3CD, PIK3CG, PIK3R1, PIK3R2, PIK3R3, PITPNA, PKN2, PLCE1, PLCG1, PLD1, PLD2, PLEC, PLSCR1, PPP1R12A, PPP2R3A, PRKAR1A, PRKCA, PRKCB, PRKCD, PRKCG, PRKCI, PRKCZ, PRKD1, PTK2, PTK2B, PTK6, PTPN1, PTPN11, PTPN12, PTPN23, PTPN5, PTPN6, PTPRF, PTPRR, PXN, RAB5A, RAC1, RACGAP1, RAF1, RALA, RALB, RALBP1, RALGDS, RAP1A, RASA1, RBBP7, RELA, REPS1, REPS2, RFXANK, RGS16, RICTOR, RIN1, RIPK1, RPS6KA1, RPS6KA2, RPS6KA3, RPS6KA5, SH2D2A, SH2D3C, SH3BGRL, SH3GL2, SH3GL3, SH3KBP1, SHC1, SIAH2, SMAD2, SMAD3, SMU1, SNCA, SNRPD2, SOCS1, SOCS3, SOS1, SOS2, SP1, SPRY2, SRC, STAM2, STAMBP, STAT1, STAT3, STAT5A, STAT5B, STXBP1, TGIF1, TNIP1, TNK2, UBB, USP6NL, VAV1, VAV2, VAV3, WASL, WNK1, YWHAB, YWHAZ, ZPR1
Pathway Commons derived these pairs by rule from the database's reactions. Any PMIDs belong to those reactions, and may not test the pair.

Binary relations derived from the pathway's reactions:
- ADAM17 changes the state of PTPRF [PMID 16478662].
- AKT1 changes the state of FOXO1 [PMID 10102273, 10358075, 10358076, 11030146, 11237865, 11311120 and 96 more]; FOXO4 [PMID 10102273, 10217147, 10358075, 11313479, 11896584, 12857750 and 26 more]; RAF1 [PMID 8321321, 8349614, 8637718, 9091312, 9933647, 10576742 and 62 more].
- ARAF changes the state of MAP2K1 [PMID 7565670, 7565795, 7731720, 7731726, 7929275, 7935411 and 144 more].
- CBL changes the state of EGFR [PMID 7877694, 9635431, 10559861, 11375397, 15318165, 15465819 and 10 more].
- CBLB changes the state of EGFR [PMID 10542134, 11375397, 15475003, 18316398, 18508924].
- EGFR changes the state of EPS15 [PMID 9950686, 10953014, 15314609, 15465819, 18362181, 19814798 and 1 more]; EPS8 [PMID 7532293, 7791787, 8404850, 10499589, 11099046, 15039778]; GAB1 [PMID 1374684, 1381348, 2466336, 2833705, 7543144, 7624799 and 183 more]; GRB2 [PMID 1374684, 1381348, 2466336, 2833705, 7543144, 7624799 and 137 more]; PLCG1 [PMID 1374684, 1381348, 1656221, 1672440, 1689311, 1730638 and 249 more]; SHC1 [PMID 1374684, 1381348, 1623525, 2466336, 2833705, 7535773 and 150 more]; STAT3 [PMID 7680434, 7741752, 8071311, 8140422, 8378774, 8378775 and 9 more]; VAV2 [PMID 1374684, 1381348, 2466336, 2833705, 7543144, 7624799 and 138 more].
- HAT1 changes the state of H3-4 [PMID 10911985].
- ITCH changes the state of SH3GL2 [PMID 14684745, 19341794].
- KSR1 changes the state of RAF1 [PMID 1990291, 7477354, 7760835, 8180183, 8332195, 8503013 and 31 more].
- MAP2K1 changes the state of MAPK1 [PMID 1330321, 1381507, 3287375, 7559390, 7651428, 7898932 and 983 more]; MAPK3 [PMID 1330321, 1381507, 1835084, 3287375, 7535768, 7559390 and 1109 more].
- MAP2K2 changes the state of MAPK1 [PMID 1330321, 1381507, 3287375, 7559390, 7651428, 7898932 and 154 more]; MAPK3 [PMID 1330321, 1381507, 1835084, 3287375, 7535768, 7559390 and 1099 more].
- MAP3K2 changes the state of MAP2K5 [PMID 11073940, 12640115].
- MAPK1 changes the state of ELK1 [PMID 7588619, 7889942, 8007980, 8262053, 8386592, 8477450 and 45 more]; JUND [PMID 14676207]; SMAD2 [PMID 9620846, 10197981, 10934479, 11294908, 12193595, 12592392 and 19 more]; SMAD3 [PMID 9380693, 10197981, 10934479, 11294908, 12193595, 12592392 and 25 more]; STAT3 [PMID 7543024, 9153303, 9305919, 9343414, 10521505, 10542198 and 187 more].
- MAPK3 changes the state of ELK1 [PMID 7588619, 7889942, 8007980, 8262053, 8386592, 8477450 and 45 more]; JUND [PMID 14676207]; STAT3 [PMID 7543024, 9153303, 9305919, 9343414, 10521505, 10542198 and 186 more].
- MAPK8 changes the state of JUN [PMID 1496019, 1922387, 7600582, 7652575, 7737130, 7744008 and 198 more].
- MTOR changes the state of AKT1 [PMID 8978681, 9228007, 9445477, 9690513, 9722592, 10377409 and 1279 more].
- NEDD4 changes the state of TNK2 [PMID 20086093].
- PRKCA changes the state of PLD1 [PMID 7812007, 8692878, 9989263, 10441128, 10747870, 12429840].
- PTK6 changes the state of KHDRBS1 [PMID 1976247, 10913193, 12482964, 16179349]; PXN [PMID 7493940, 12482769, 15316024, 15572663, 15592455, 15657067 and 92 more].
- RAF1 changes the state of MAP2K1 [PMID 1330321, 7565670, 7565795, 7706312, 7731720, 7731726 and 200 more].
- SRC changes the state of BCAR1 [PMID 8621540, 10446041, 10753828, 11257116, 11369622, 11604500 and 36 more]; EGFR [PMID 1314835, 1537335, 1688559, 2022651, 2022652, 2543678 and 261 more]; EPS8 [PMID 1652056, 7982920, 8052307, 9029085, 9307042, 9593664 and 52 more]; PLCG1 [PMID 1374684, 1381348, 1656221, 2466336, 2833705, 7517665 and 149 more].
- STAM2 changes the state of HGS [PMID 11243842, 12230472, 15713877].
- AKT1 controls phosphorylation of FOXO1 [PMID 10102273, 10358075, 10358076, 11030146, 11237865, 11311120 and 94 more]; FOXO4 [PMID 10102273, 10217147, 10358075, 11313479, 11896584, 12857750 and 25 more]; RAF1 [PMID 8321321, 8349614, 8637718, 9091312, 9933647, 10576742 and 62 more]; STAT1 [PMID 9153303, 15284024].
- ARAF controls phosphorylation of MAP2K1 [PMID 7731726, 8131746, 8621729, 10206983, 10341237, 11042690 and 109 more].
- CAMK2A controls phosphorylation of EGFR [PMID 10347170].
- CDK5 controls phosphorylation of PLD2 [PMID 15979581, 18625302, 21712546, 24117733, 24719451, 27251275].
- CDKN3 controls phosphorylation of JUN [PMID 19118012].
- EGFR controls phosphorylation of CEACAM1 [PMID 15467833]; CRK [PMID 9642287]; EPS15 [PMID 9950686, 10953014, 15314609]; EPS8 [PMID 7532293, 7791787, 8404850]; ERBB3 [PMID 9693119]; GAB1 [PMID 9658397, 9890893, 10978177, 11323411, 11779868, 15574420 and 61 more]; GRB2 [PMID 11726515]; JAK1 [PMID 8524316]; JAK2 [PMID 10585878]; PLCG1 [PMID 1730638, 7926042, 8657103, 11839772, 12029091, 12601080 and 98 more]; PLD2 [PMID 9837959, 11459228, 19715678, 20176813, 20647543]; PTPN6 [PMID 7518460]; RASA1 [PMID 1633149, 1850098]; RGS16 [PMID 11602604, 12588871]; SHC1 [PMID 1623525, 9121430, 9388490, 9566877, 9710204, 9741627 and 12 more]; STAT1 [PMID 7657660, 7741752, 8378775, 8621573, 9153303, 12070153]; STAT3 [PMID 7680434, 7741752, 8071311, 8140422, 8378774, 8378775 and 8 more]; STAT5B [PMID 9153303, 11751923]; VAV2 [PMID 10618391, 12454019, 17016520, 17389395, 18180459, 20190765 and 6 more].
- JUND controls phosphorylation of MAPK3 [PMID 14676207].
- KSR1 controls phosphorylation of RAF1 [PMID 1990291, 7477354, 7760835, 8180183, 8332195, 8503013 and 13 more].
- MAP2K1 controls phosphorylation of MAPK1 [PMID 1330321, 1381507, 7559390, 7651428, 7898932, 7992057 and 938 more]; MAPK3 [PMID 1330321, 1381507, 1835084, 7535768, 7559390, 7651428 and 1060 more].
- MAP2K2 controls phosphorylation of MAPK1 [PMID 1330321, 1381507, 7559390, 7651428, 7898932, 7992057 and 110 more]; MAPK3 [PMID 1330321, 1381507, 1835084, 7535768, 7559390, 7651428 and 1059 more].
- MAP3K2 controls phosphorylation of MAP2K5 [PMID 11073940, 12640115].
- MAP3K3 controls phosphorylation of MAP2K5 [PMID 10593883].
- MAPK1 controls phosphorylation of CASP9 [PMID 12792650, 16287866, 16888006, 17466630, 18083711, 18669648 and 4 more]; ELK1 [PMID 7588619, 7889942, 8007980, 8262053, 8386592, 8477450 and 42 more]; FRS2 [PMID 12419216, 12974390, 18452557, 19652666]; JUND [PMID 14676207]; KLF11 [PMID 12006497]; PTPN5, PTPRR [PMID 9857190]; RPS6KA5 [PMID 9687510, 11018520, 12414794, 14578350, 15522277, 15568999 and 9 more]; SH2D3C [PMID 10692442]; SMAD2 [PMID 9620846, 10197981, 12193595, 15520018, 16156666, 17035229 and 13 more]; SMAD3 [PMID 9380693, 10197981, 12193595, 15241418, 15520018, 16156666 and 19 more]; STAT3 [PMID 7543024, 9153303, 9305919, 9343414, 10521505, 10542198 and 186 more]; TGIF1 [PMID 11226163].
- MAPK3 controls phosphorylation of ELK1 [PMID 7588619, 7889942, 8007980, 8262053, 8386592, 8477450 and 42 more]; JUND [PMID 14676207]; PTPN11 [PMID 8197172]; PTPN5, PTPRR [PMID 9857190]; STAT3 [PMID 7543024, 9153303, 9305919, 9343414, 10521505, 10542198 and 186 more]; TGIF1 [PMID 11226163].
- MAPK7 controls phosphorylation of ELK4 [PMID 10473620]; GJA1 [PMID 12637502]; PTPRR [PMID 12042304].
- MAPK8 controls phosphorylation of ELK1 [PMID 8586671]; JUND [PMID 14523011, 14676207, 15302935, 16007120, 16076903, 17001009 and 40 more]; JUN [PMID 1496019, 1922387, 7600582, 7652575, 7737130, 7744008 and 188 more].
- MTOR controls phosphorylation of AKT1 [PMID 8978681, 9228007, 9445477, 9690513, 9722592, 10377409 and 1277 more].
- PAK1 controls phosphorylation of CTBP1 [PMID 12872159, 18184656, 18354494, 23291169, 27251275]; MAP2K1 [PMID 9351825, 9416003, 11948406, 12876277, 14993270, 16129686 and 15 more]; NCOA3 [PMID 20159552].
- PRKCA controls phosphorylation of EGFR [PMID 1556153, 1860884, 2984676, 2987962, 3379075, 6090944 and 14 more]; PEBP1 [PMID 12551925, 14654844, 16916643, 17170028, 19096942, 20068231 and 12 more]; PLD1 [PMID 9989263, 10441128, 12429840].
- PRKCB controls phosphorylation of EGFR [PMID 10816576]; PEBP1 [PMID 12551925].
- PRKCG controls phosphorylation of PEBP1 [PMID 12551925].
- PRKCI controls phosphorylation of EGFR [PMID 10816576].
- PRKCZ controls phosphorylation of EGFR [PMID 10816576]; PEBP1 [PMID 10891480, 12551925].
- PRKD1 controls phosphorylation of EGFR [PMID 2984676, 2987962, 10523301].
- PTK2B controls phosphorylation of PXN [PMID 7510708, 7527052, 7561682, 10807867, 16199135, 16945503].
- PTK6 controls phosphorylation of ANKS1A [PMID 15314609]; KHDRBS1 [PMID 1976247, 16179349]; PXN [PMID 7493940, 12482769, 15316024, 15572663, 15592455, 15657067 and 92 more].
- RAF1 controls phosphorylation of MAP2K1 [PMID 1330321, 7706312, 7731720, 7731726, 7760835, 7898932 and 163 more]; RFXANK [PMID 10329666].
- RPS6KA3 controls phosphorylation of H3-4 [PMID 10436156].
- RPS6KA5 controls phosphorylation of ATF1 [PMID 8887554, 9687510, 11335727, 11909979, 12414794, 12660819 and 11 more]; CREB1 [PMID 1545823, 2052361, 2573431, 7551568, 7608156, 7798217 and 137 more].
- SRC controls phosphorylation of BCAR1 [PMID 10446041, 10753828, 11257116, 11369622, 12590707, 12601080 and 29 more]; CAV2 [PMID 12091389, 15504032, 18081315, 18180459, 18669648, 19835603 and 8 more]; EGFR [PMID 1314835, 1537335, 1688559, 2022651, 2022652, 2543678 and 259 more]; EPS8 [PMID 10395945, 16946300, 17016520, 18083107, 18180459, 19534553 and 17 more]; GIT1 [PMID 12695502, 14523024, 17310244, 20689073, 22302306, 24699139]; PLCG1 [PMID 11600407, 14523024, 15879121, 20807769]; PLSCR1 [PMID 11390389, 12871937, 32292520]; SH2D3C [PMID 15272013].
- TNK2 controls phosphorylation of MCF2 [PMID 11394904].
- Found in complexes with one another: AP2A1, AP2B1, AP2S1, CBLB, CD59, EPPK1, GRB2, H3-4, IQGAP1, KRT17, KRT18, KRT7, KRT8, MPRIP, PLEC, PTPN11, RACGAP1, SHC1, SMU1, SNRPD2, SOS1, VAV2, VAV3 [PMID 7556090, 8112292, 8943348, 9489702, 9716598, 10611976 and 15 more].
- Found in complexes with one another: ACTA2, ATP5F1C, CBL, CBLB, EGF, ERRFI1, GRB2, MT-CO2, PIK3R1, PIK3R2, SHC1, SNRPD2, SOS1, SOS2, UBB, VAV2, YWHAZ [PMID 9489702, 9716598, 11071869, 11377828, 15220003, 15689573 and 5 more].
- Found in complexes with one another: GAB2, GRB2, PTPN11.
- Found in complexes with one another: GAREM1, GRB2.
- Found in complexes with one another: PTPN11, PXN.
- Found in complexes with one another: PIK3CA, PIK3CB, PIK3CD, PIK3CG, PIK3R1, PIK3R2, PIK3R3 [PMID 9113989, 10372961, 10508235, 11114738, 13678960, 14681455 and 10 more].
- Found in complexes with one another: EGFR, PTK2, SRC [PMID 9148935, 11113628, 27495374].
- Found in complexes with one another: CC2D1A, EGFR.
- Found in complexes with one another: EGFR, GAB1.
- Found in complexes with one another: EGFR, PRKCD.
- Found in complexes with one another: ACTN4, NFKB1.
- Found in complexes with one another: AKT1, PDPK1.
- Found in complexes with one another: FLOT1, FLOT2.
- Found in complexes with one another: INPPL1, PPP2R3A.
- Found in complexes with one another: MAP3K14, RIPK1.
- Found in complexes with one another: PLD1, PLD2.
- ABI1 interacts with CBL [PMID 17395426]; EPS8 [PMID 9010225, 10499589, 11099046, 11524436, 14565974, 35831314].
- ACTA2 interacts with EGFR [PMID 19531499].
- ACTN4 interacts with RELA [PMID 18215660, 30542119].
- AKT1 interacts with CC2D1A [PMID 18662999]; EGFR [PMID 18662999, 24658140, 25402006, 31980649]; PDPK1 [PMID 11313365, 11438723, 11825911, 15718470, 18662999, 21775285 and 8 more].
- ANXA2 interacts with PTPN11 [PMID 9565634, 17395158].
- AP2A1 interacts with EGFR [PMID 7534311, 12577067, 20029029, 23956138, 24189400, 24797263 and 3 more]; EPN1 [PMID 9723620, 10764745, 12775724, 35831314]; EPS15 [PMID 8662627, 9049247, 10764745, 10953014, 19380743, 35271311]; SHC1 [PMID 11302736, 19380743, 24189400, 28514442, 31980649, 33961781].
- AP2B1 interacts with EGFR [PMID 7534311, 12577067, 23956138, 24189400, 24797263, 35384245].
- AP2S1 interacts with EGFR [PMID 12577067, 24189400, 24797263, 25754235, 35384245].
- APPL1 interacts with MTA2, RBBP7 [PMID 15016378, 19686092].
- APPL2 interacts with MTA2, RBBP7 [PMID 15016378].
- ARF4 interacts with EGFR [PMID 12446727].
- ASAP1 interacts with REPS2 [PMID 12149250]; SH3KBP1 [PMID 15090612, 15719014, 17255943, 19531213, 28514442, 31980649 and 1 more].
- ATP5F1C interacts with EGFR [PMID 16169070, 19531499].
- ATXN2 interacts with EGFR [PMID 18602463].
- BRAF interacts with IQGAP1 [PMID 17563371, 18567582, 27034005, 27684187]; KRAS [PMID 19223544, 27034005, 27684187, 28205554, 28514442, 30194290 and 3 more]; RAF1 [PMID 1971006, 11325826, 15035987, 18332145, 20130576, 20141835 and 17 more].
- CASP9 interacts with MAPK1, MAPK3 [PMID 12792650].
- CAV1 interacts with CDH1 [PMID 14706341, 19641024]; DNM1 [PMID 11956154]; EGFR [PMID 9374534, 10781609, 12354760, 12388423, 15273741, 15657067 and 11 more]; GRB7 [PMID 11075810]; MAPK1, MAPK3 [PMID 10781609, 12388423]; PLD1 [PMID 10090765, 12429840]; PTK2 [PMID 19625610]; SRC [PMID 8621645, 8910575, 11039464, 19625610, 29720121].
- CAV2 interacts with NCK1, RASA1, SRC [PMID 12091389, 15504032].
- CBL interacts with CRKL [PMID 7545163, 8524328, 8621483, 8626543, 8662998, 8943292 and 34 more]; CRK [PMID 8524328, 8621483, 8626404, 8626543, 8662998, 8683103 and 19 more]; EGFR [PMID 7478580, 7592693, 7657591, 7782294, 8662998, 8665853 and 113 more]; GRB2 [PMID 7537740, 7544353, 7592693, 7642581, 7791764, 8083187 and 68 more]; PIK3R1 [PMID 7499208, 7544353, 7642581, 7791764, 8612729, 8621719 and 52 more]; PIK3R2 [PMID 7499208, 7629144, 8621719, 8662998, 8995358, 9092574 and 11 more]; PLCG1 [PMID 9489702, 9712732, 12061819, 12803489, 12941616, 16467851 and 4 more]; SH3KBP1 [PMID 10679202, 11071869, 11152963, 11894095, 11894096, 12135478 and 31 more]; SHC1 [PMID 8621719, 8662998, 8950973, 9434624, 9461587, 9541596 and 6 more]; SPRY2 [PMID 11053437, 11983899, 12234920, 12402043, 12593795, 12593796 and 14 more].
- CBLB interacts with EGFR [PMID 10086340, 10635327, 11375397, 12218189, 12577067, 15657067 and 12 more]; GRB2 [PMID 9614102, 10022120, 10086340, 12577067, 20936779, 21706016 and 10 more]; PIK3R1 [PMID 9614102, 10022120, 10086340, 11526404, 19190244].
- CBLC interacts with CRK [PMID 10362357, 25814554]; EGFR [PMID 10362357, 10571044, 22888118, 29945960, 31959764]; GRB2 [PMID 10086340]; SPRY2 [PMID 12234920].
- CC2D1A interacts with EGFR, PDPK1 [PMID 18662999].
- CD59 interacts with EGFR [PMID 12577067].
- CDC42 interacts with MAP3K1 [PMID 9305638]; MAP3K4 [PMID 9079650, 9305638, 25241761]; TNK2 [PMID 10360579, 10684602, 11157984, 11394904, 15123659, 16052498 and 6 more].
- CDK5 interacts with PLD2 [PMID 18625302].
- CEACAM1 interacts with SHC1 [PMID 11694516, 15467833].
- CEBPA interacts with MYC [PMID 12873812].
- CEBPB interacts with MYC [PMID 12873812, 35013218].
- CRK interacts with EGFR [PMID 9617486, 9642287, 10595738, 11278445, 16273093, 16729043 and 5 more]; GRB2 [PMID 8662907, 8810325, 10962563, 10970810, 11071869, 19380743]; MAPK8 [PMID 11432831, 16982329, 25241761]; REPS1 [PMID 9395447]; SOS1 [PMID 8810325, 8943292, 11071869, 17474147, 19380743, 25241761 and 3 more].
- CSK interacts with EGFR [PMID 16729043, 24658140, 24797263, 25402006, 31980649].
- CTNND1 interacts with PTPN6 [PMID 10835420].
- DNM1 interacts with PLCG1 [PMID 15252117]; SH3GL3 [PMID 9238017, 11894096, 12477732]; SRC [PMID 9539797, 9880482, 11956154, 15834155, 19380485].
- DOK2 interacts with EGFR [PMID 10508618]; NCK1 [PMID 10428862, 10508618, 11689432]; RASA1 [PMID 9478921, 9697832, 10358772, 10428862, 10508618, 10822173].
- EEF1A1 interacts with ZPR1 [PMID 9852145, 26344197, 28514442, 33961781].
- EGF interacts with EGFR [PMID 1856216, 2790960, 3494473, 8413296, 8420971, 8639530 and 27 more].
- EGFR interacts with EPPK1, H3-4, KRT7, KRT8, PLEC, RACGAP1, SMU1 [PMID 12577067]; EPS15 [PMID 9049247, 15701692, 16429130, 16499958, 19109251, 21226813 and 2 more]; EPS8 [PMID 7532293, 7791787, 11408594, 24658140, 25402006, 31980649 and 1 more]; ERBB2 [PMID 1346931, 7531698, 7797556, 8665853, 9461599, 10233167 and 29 more]; ERRFI1 [PMID 11843178, 15556944, 18046415, 18271526, 18776048, 19531499 and 12 more]; FRS2 [PMID 11278445, 12974390, 35384245]; GAREM1 [PMID 19509291]; GRB10 [PMID 9006901, 9506989, 24658140, 25402006, 31980649]; GRB2 [PMID 1322798, 7506413, 7510700, 7518560, 7527043, 7592693 and 70 more]; GRK2 [PMID 15620700, 18463167, 28579429]; HTT [PMID 9079622]; IL17RD [PMID 18096367]; INPPL1 [PMID 11349134, 19713535, 19770167, 22973453, 31585087]; IQGAP1 [PMID 12577067, 19114553, 21349850]; KRT17 [PMID 12577067, 15657067]; KRT18 [PMID 12577067, 26320552]; MAP2K1 [PMID 12556561]; MAP3K14, RIPK1 [PMID 11116146]; MAPK1 [PMID 12556561, 14612544]; MPRIP [PMID 12577067, 35384245]; MT-CO2 [PMID 15282306, 19531499, 24797263]; NCK1 [PMID 1333047, 8662998, 9362449, 9843575, 10026169, 16273093 and 4 more]; NCK2 [PMID 9737977, 9843575, 10026169, 22973453, 24658140, 25402006 and 1 more]; PAK1 [PMID 10954714, 12522133, 24658140, 25402006, 31980649]; PDPK1 [PMID 18662999]; PIK3C2B [PMID 10805725, 11533253, 24658140, 25402006, 31959764, 31980649]; PIK3R1 [PMID 1372092, 7499252, 7531698, 7797556, 8662998, 16230374 and 9 more]; PIK3R2 [PMID 1334406, 11172806, 16273093, 19531499, 22973453, 23956138 and 6 more]; PITPNA [PMID 7761838]; PLCG1 [PMID 2173144, 7693694, 7805859, 7993895, 9020117, 9207933 and 10 more].
- EGFR interacts with PLD1 [PMID 11459228]; PLD2 [PMID 9837959]; PLSCR1 [PMID 12009895, 12871937]; PPP2R3A [PMID 19825976]; PRKAR1A [PMID 9050991]; PRKCA [PMID 12878187, 24658140, 25402006, 31980649, 32694521]; PTK6 [PMID 8940083, 16273093, 22973453]; PTPN11 [PMID 7588774, 7673163, 8959326, 9756944, 12270932, 12577067 and 8 more]; PTPN1 [PMID 7693694, 8621392, 9050838, 9355745, 10889023, 18253097 and 5 more]; PTPN6 [PMID 7673163, 9733788, 22973453, 25187647, 28065597]; RASA1 [PMID 1385407, 1633149, 1850098, 8647858, 16273093, 22973453]; RGS16 [PMID 11602604, 12588871]; SH3BGRL [PMID 16729043, 20029029, 31980649]; SHC1 [PMID 1623525, 7506413, 7518560, 7542744, 7542991, 8034616 and 50 more]; SNRPD2 [PMID 12577067, 19531499]; SOCS1 [PMID 12070153, 22973453, 29991678]; SOCS3 [PMID 12070153, 24658140, 25402006, 31980649]; SOS1 [PMID 7510700, 8621459, 9447973, 10675333, 12577067, 18271526 and 10 more]; SOS2 [PMID 10675333, 18271526, 19531499, 23956138, 24658140, 24797263 and 3 more]; SRC [PMID 7506422, 7527393, 7797556, 8845374, 9020193, 10075741 and 23 more]; STAMBP [PMID 15314065, 34102455]; STAT1 [PMID 8524316, 10358079, 12070153, 15284024, 23956138, 24658140 and 3 more]; STAT3 [PMID 9756944, 10358079, 12873986, 14498832, 14966128, 15284024 and 17 more]; STAT5A [PMID 10358079, 16729043, 22729867, 24135280, 24658140, 25402006 and 1 more]; STAT5B [PMID 10558875, 16729043, 22729867]; TNK2 [PMID 8497321, 15657067, 17182860, 18262180, 18271526, 18435854 and 4 more]; UBB [PMID 12218189, 15657067, 17940017, 19531499, 19620960, 20308550]; VAV1 [PMID 10938113, 16273093, 22973453, 24658140, 25402006, 31980649]; VAV2 [PMID 10618391, 10938113, 12454019, 12577067, 18271526, 19531499 and 3 more]; VAV3 [PMID 10938113, 11094073, 12577067, 22973453, 24797263, 25754235 and 2 more].
- EGFR interacts with YWHAZ [PMID 15225635, 15389569, 15657067, 19531499, 23956138, 24658140 and 2 more].
- ELK1 interacts with MAPK1 [PMID 8586671, 8846788, 9130707, 10644696, 11279280, 11532856 and 13 more]; MAPK3 [PMID 8208531, 8586671, 9020136, 9130707, 9155018, 9235954 and 10 more].
- EPN1 interacts with EPS15L1 [PMID 9723620].
- EPS8 interacts with SHC1 [PMID 7791787]; USP6NL [PMID 8700527, 11099046].
- FLOT1 interacts with FLOT2 [PMID 17113085, 19318123, 22939629, 23219802, 24167781, 24809731 and 3 more].
- FOS interacts with JUND [PMID 11431474, 12193410, 12805554, 19015316, 20102225, 20195357 and 7 more]; JUN [PMID 2119000, 7816143, 8380166, 8397339, 8440710, 8617242 and 49 more].
- FRS2 interacts with GRB2 [PMID 8780727, 9182757, 9632781, 10092678, 11997436, 12974390 and 6 more]; PTPN11 [PMID 9632781, 10650943, 11360177, 12974390, 16573649, 22974441 and 3 more].
- FRS3 interacts with MAPK1 [PMID 15485655].
- GAB1 interacts with GAREM1 [PMID 19509291]; GRB2 [PMID 8596638, 9242692, 9804835, 9890893, 10871282, 10913131 and 12 more]; PIK3CA [PMID 8596638, 34591642]; PIK3CB, PIK3CD [PMID 8596638]; PIK3CG [PMID 8596638, 10871282, 11453982]; PIK3R1 [PMID 8596638, 9632795, 9658397, 9804835, 9891995, 10978177 and 7 more]; PIK3R2 [PMID 8596638, 9632795, 9804835, 11278704, 24728074]; PIK3R3 [PMID 8596638, 24728074]; PLCG1 [PMID 8596638, 11507676, 24728074]; PTPN11 [PMID 8596638, 9632795, 9658397, 9804835, 10788507, 11278704 and 17 more]; PXN [PMID 14665621, 16717135].
- GAB2 interacts with GRB2 [PMID 9660791, 9885561, 9973481, 10391903, 10849428, 10913131 and 18 more]; PIK3R1 [PMID 9660791, 9885561, 9973481, 10068651, 10849428, 10871282 and 13 more]; PTPN11 [PMID 8596638, 9660791, 9885561, 10068651, 10391903, 10788507 and 24 more]; SRC [PMID 10391903, 12464621].
- GAREM1 interacts with GRB2 [PMID 19509291, 20936779, 21706016, 21988832, 25416956, 28514442 and 3 more]; PTPN11 [PMID 19509291].
- GIT1 interacts with PLCG1 [PMID 14523024].
- GJA1 interacts with MAPK7 [PMID 12637502].
- Each of GRB10, GRB14, GRB7 interacts with MAP3K14 [PMID 12853971].
- GRB2 interacts with HTT [PMID 9079622]; MAP3K1 [PMID 9733714, 15192046]; MAP4K1 [PMID 9346925, 9788432, 9891069, 11279207, 17474147, 32640226 and 2 more]; PAK1 [PMID 10954714, 12522133]; PIK3C2B [PMID 11533253, 17474147, 19380743, 21706016, 28514442, 31980649 and 1 more]; PIK3R1 [PMID 7544353, 7642581, 7737969, 7759531, 7791764, 8621719 and 16 more]; PRKAR1A [PMID 9050991]; PTPN11 [PMID 7522233, 7523381, 7534299, 8041791, 8647120, 8702859 and 32 more]; PTPN12 [PMID 9135065, 21706016, 28675297]; REPS1 [PMID 9395447]; REPS2 [PMID 9422736, 10393179, 18647389]; SHC1 [PMID 7505797, 7514169, 7515480, 7516467, 7524086, 7529871 and 115 more]; SOS1 [PMID 7510700, 7514169, 7516467, 7527391, 7559490, 7628388 and 64 more]; TNK2 [PMID 8647288, 11394904, 14506255, 16137687, 20086093, 20936779 and 5 more].
- HDAC1 interacts with TGIF1 [PMID 10995736, 11226163, 11427533, 11682623].
- HIP1 interacts with HTT [PMID 9140394, 9147654, 11063258, 12781365, 15383276, 17500595 and 2 more].
- HRAS interacts with MAP3K1 [PMID 7744823]; PLCE1 [PMID 11022048, 12444546]; RAF1 [PMID 7523381, 7862125, 7969158, 8332187, 8332195, 8530446 and 49 more]; RALGDS [PMID 7809086, 7935463, 7972015, 8550624, 9038168, 9150145 and 10 more].
- HSPA4 interacts with PTPN11 [PMID 17395158].
- HTT interacts with RASA1 [PMID 9079622, 32814053].
- INPPL1 interacts with PPP2R3A [PMID 19825976]; SHC1 [PMID 9660833, 10194451, 11349134, 19380743, 19770167].
- JAK1 interacts with STAT1 [PMID 11722592, 14978237, 15284024, 32123171, 32814877, 32953130 and 4 more]; STAT3 [PMID 11722592, 11751884, 15284024, 25065853, 31462771].
- JAK2 interacts with PTPN12 [PMID 11731619]; STAT1 [PMID 7657660, 14978237, 15284024, 19834108, 20353823, 24255956]; STAT3 [PMID 9211920, 10925297, 12674509, 15156153, 15284024, 16306356 and 9 more].
- JUN interacts with MAPK1 [PMID 1922387, 10419510, 11431474, 14676207, 25609649, 29225075]; MAPK3 [PMID 1922387, 14676207]; SP1 [PMID 10506225, 10973489, 15546613, 16478997, 17215518, 25879517 and 1 more].
- MAP2K1 interacts with MAP3K1 [PMID 8385802, 10969079, 14500727, 17110930]; MAPK14 [PMID 12697810]; MAPK1 [PMID 8670897, 10409742, 10757792, 11134045, 11226259, 11266467 and 14 more]; MAPK3 [PMID 8226933, 8626767, 9006895, 9733512, 10748187, 11134045 and 4 more]; PEBP1 [PMID 10757792]; RAF1 [PMID 1326789, 7527398, 8413257, 8621729, 9311917, 9677429 and 28 more].
- MAP2K2 interacts with MAPK1 [PMID 10409742, 11134045, 11823456, 12788955, 21675959, 23519423]; MAPK3 [PMID 8226933, 8626767, 9006895, 11134045].
- MAP2K3 interacts with MAPK3 [PMID 8226933].
- MAP2K5 interacts with MAP3K3 [PMID 10593883, 11073940, 12813044, 14743216, 16861740, 19903815 and 5 more]; MAPK7 [PMID 7759517, 9790194, 10473620, 12628002, 14583600, 24975362 and 4 more]; PRKCI [PMID 11158308, 12813044]; PRKCZ [PMID 11158308].
- MAP2K7 interacts with MAPK8 [PMID 9207092, 10506143, 10713157, 12659851, 12821118, 13130464 and 9 more].
- MAP3K1 interacts with RAC1 [PMID 9305638]; SHC1 [PMID 9733714].
- MAP3K2 interacts with SH2D2A [PMID 11073940, 12640115]; WNK1 [PMID 14681216].
- MAP3K3 interacts with WNK1 [PMID 14681216].
- MAP3K4 interacts with RAC1 [PMID 9079650, 9305638].
- MAPK1 interacts with MAPK14 [PMID 11157753, 12697810, 16888650, 17255949, 18586681, 21675959 and 1 more]; PEBP1 [PMID 10757792, 17097642]; PTPN5 [PMID 9857190, 27880917, 28330616, 28675297, 33961781]; PTPRR [PMID 9857190, 10419510, 10601328, 25241761, 26186194, 27880917 and 4 more]; RPS6KA1 [PMID 9915826, 10922375, 12594221, 12832467, 16039586, 23455922 and 7 more]; RPS6KA2 [PMID 8939914, 9915826, 12832467, 23602568, 25852190, 31678930 and 5 more]; RPS6KA3 [PMID 8939914, 9915826, 12016217, 12832467, 18156174, 21988832 and 7 more]; SNCA [PMID 11279280, 12121974]; TNIP1 [PMID 12220502, 21988832, 26046540].
- MAPK14 interacts with MAPK3 [PMID 11238443, 12697810, 21675959, 23397142].
- MAPK3 interacts with PTPN5 [PMID 9857190, 27880917, 28330616, 28675297, 33961781]; PTPRR [PMID 9857190, 10419510, 27880917]; RPS6KA1 [PMID 12832467, 31980649, 32707033]; RPS6KA2 [PMID 8939914, 9155018, 12832467, 23602568, 25241761, 31678930 and 2 more]; RPS6KA3 [PMID 8939914, 12832467, 25241761, 31980649, 32707033].
- MAPK7 interacts with PRKCZ [PMID 11158308, 20538799]; PTPRR [PMID 12042304]; YWHAB [PMID 14679215].
- NCK1 interacts with PAK1 [PMID 8824201, 9755165, 9846482, 9851874, 10026169, 10330411 and 6 more]; PKN2 [PMID 8910519, 10026169]; SOS1 [PMID 7862111, 8810325, 10026169, 10206341, 17474147, 32203420 and 1 more].
- NCK2 interacts with PAK1 [PMID 10026169, 11557983, 15784622, 23455922, 25416956, 26186194 and 7 more]; PKN2 [PMID 10026169, 16752908]; SOS1 [PMID 10026169].
- NCOA3 interacts with PAK1, PTK2 [PMID 20159552].
- NDUFA13 interacts with STAT3 [PMID 12628925, 12867595, 14498832].
- NEDD4 interacts with TNK2 [PMID 20086093, 23686771].
- NFKB1 interacts with RELA [PMID 2050119, 8139561, 8255759, 8413211, 8798655, 9250404 and 49 more].
- PEBP1 interacts with RAF1 [PMID 10757792, 14654844, 15886202, 17097642, 19103740, 21831839].
- PIAS3 interacts with STAT3 [PMID 9724754, 11429412, 12804609, 18037959, 19569236, 19903771 and 2 more].
- PIK3R1 interacts with PTPN11 [PMID 8647120, 9361008, 9565634, 9590209, 9632795, 9660791 and 9 more]; SHC1 [PMID 7537361, 8621719, 8662998, 9541596, 16135792, 16219545 and 3 more]; VAV3 [PMID 11094073, 16982329].
- PIK3R2 interacts with SHC1 [PMID 8662998, 19380743].
- PITPNA interacts with PLCG1 [PMID 7761838].
- PLCE1 interacts with RAP1A [PMID 11022048, 12444546]; SIAH2 [PMID 17998205].
- PLCG1 interacts with PLD2 [PMID 12646582, 14744865]; RAC1 [PMID 19264842]; SOS1 [PMID 9020117, 10913276, 10940929, 17474147, 35831314]; SRC [PMID 7510703, 18594017, 20696918]; VAV3 [PMID 11094073].
- PLD1 interacts with PRKCA [PMID 11459228, 12839565, 16923831]; RALA [PMID 9207251, 9688545, 10611224]; STXBP1 [PMID 14744865, 19323535].
- PLD2 interacts with PRKCA [PMID 11042115, 11459228]; RALA [PMID 10611224]; STXBP1 [PMID 14744865].
- PLSCR1 interacts with SHC1 [PMID 12009895, 12871937].
- PPP1R12A interacts with YWHAB [PMID 18094049, 36931259].
- PRKCD interacts with SHC1 [PMID 12024011, 17956904, 19380743, 31980649]; SP1 [PMID 19169273, 21159880, 22496486].
- PRKCZ interacts with RICTOR [PMID 20978191, 24375676].
- PTK2B interacts with SRC [PMID 8849729, 10521452, 10777553, 11149930, 14963038, 18667434 and 1 more]; STAT3 [PMID 14963038].
- PTK6 interacts with PXN [PMID 15572663].
- PTPN23 interacts with SRC [PMID 18835089].
- RAB5A interacts with RIN1 [PMID 11703925, 17403676, 19723633]; USP6NL [PMID 11099046, 12399475].
- RAC1 interacts with STAT3 [PMID 11021801].
- RAF1 interacts with RFXANK [PMID 10329666, 33961781, 37045861].
- RALB interacts with RALBP1 [PMID 7673236, 9422736, 10393179, 14525976, 16189514, 21241894 and 1 more].
- RALBP1 interacts with REPS2 [PMID 9395447, 9422736, 11882656, 12775724, 28514442, 33961781 and 1 more].
- RALGDS interacts with RAP1A [PMID 10022812, 10085114, 10922060, 11786539, 15856025, 16142231 and 1 more].
- RASA1 interacts with SOCS3 [PMID 11331873].
- SH3GL2 interacts with SH3KBP1 [PMID 11894095, 11894096, 12218189, 15456872, 16164598, 21900206 and 1 more].
- SH3GL3 interacts with WASL [PMID 12477732].
- SHC1 interacts with SOS1 [PMID 7520523, 7559490, 7760801, 8021500, 8235613, 8490966 and 16 more]; SOS2 [PMID 9199344, 10675333, 19380743]; SRC [PMID 7499252, 7515480, 8939605, 9388490, 10482988, 10971656 and 4 more].
- SRC interacts with STAT1 [PMID 9344858, 10358079, 14978237]; STAT3 [PMID 8657134, 9582023, 12244095, 14963038, 15313931, 15735682 and 3 more]; STAT5A [PMID 10358079].
- STAT1 interacts with STAT3 [PMID 8662591, 8710878, 9535918, 9794795, 11064148, 11594781 and 11 more].
- STAT3 interacts with STAT5B [PMID 9398404, 10558875, 25241761].